3-Methyl-quinolin-2-ol (cpd03786) in ModelSEED biochemistry

formula C10H9NO, charge 0, mass 159.0; SMILES Cc1cc2ccccc2[nH]c1=O; InChIKey POYSUXIHCXBJPN-UHFFFAOYSA-N

Synonyms: 2-hydroxy-3-methylquinoline; 3-Methyl-2-oxo-1,2-dihydroquinoline; 3-methyl-2-oxo-1,2-dihydroquinoline; 3-methyl-2-quinolinone; 3-methyl-2-quinolone; 3-methylcarbostyril; 3-methylhydroquinolin-2-one; 3-methylquinolin-2(1H)-one

KEGG C06345; MetaCyc CPD-14743, CPD-963; ChEBI 20114

Formed in:
- H2O + Acceptor + 3-methyl-1-benzazine <=> 3-Methyl-quinolin-2-ol + Donor-H2 (rxn24154, EC 1.3.99.17)
- H2O + 3-methyl-1-benzazine + Sulfur-Acceptors <=> 2 H+ + 3-Methyl-quinolin-2-ol + Donor-H2 (rxn49721)
- 3-Methyl-quinolin-2-ol <=> 3-Methyl-quinolin-2-ol (rxn60794)
Consumed in:
- NADH + O2 + H+ + 3-Methyl-quinolin-2-ol => NAD + 5,6-Dihydroxy-3-methyl-2-oxo-1,2,5,6-tetrahydroquinoline (rxn24155, EC 1.14.12.16)